MNXR179378: METHENYLTHFCYCLOHYDRO-RXN

Reaction: (6R)-10-formyltetrahydrofolate (MNXM1102376) = (6R)-5,10-methenyltetrahydrofolate (MNXM511)
Not balanced or not checked.
Compounds:
- (6R)-10-formyltetrahydrofolate (MNXM1102376; chebi:195366), C20H21N7O7, charge -2, SMILES NC1=NC2=C(N[C@@H](CN(C=O)C3=CC=C(C(=O)N[C@@H](CCC(=O)[O-])C(=O)[O-])C=C3)CN2)C(=O)N1
- (6R)-5,10-methenyltetrahydrofolate (MNXM511; chebi:57455), C20H20N7O6, charge -1, SMILES NC1=NC2=C(C(=O)N1)[N+]1=CN(C3=CC=C(C(=O)N[C@@H](CCC(=O)[O-])C(=O)[O-])C=C3)C[C@H]1CN2

The same reaction in each source database:
- ModelSEED rxn30730 (METHENYLTHFCYCLOHYDRO-RXN; reac_491): 5-10-Methenyltetrahydrofolate = 10-Formyltetrahydrofolate
